Organism: Homo sapiens
Source: CORUM
Cell line: SH-SY5Y neuroblastoma cells
Purification: anti tag coimmunoprecipitation
Reference: PMID 19196961

Subunits (3):
- HSP90AB1 (heat shock protein 90 alpha family class B member 1): Heat shock protein HSP 90-beta
- LRRK2 (leucine rich repeat kinase 2): Leucine-rich repeat serine/threonine-protein kinase 2
- STUB1 (STIP1 homology and U-box containing protein 1): E3 ubiquitin-protein ligase CHIP

Complex: HSP90AB1-LRRK2-STUB1 complex
HSP90 forms a complex with LRRK2 to stabilize LRRK2. Inhibition of HSP90 chaperone activity by 17AAG leads to proteasomal degradation of LRRK2, resulting in increased cell viability. Since the authors did not specify HSP90, we used HSP90AB1.
Synonyms: LRRK2-CHIP-HSP90 complex
Functions: proteasome-mediated ubiquitin-dependent protein catabolic process; regulation of ubiquitin-dependent protein catabolic process
Disease: Gain of function mutations in LRRK2 are the most common cause of late-onset Parkinson's disease (PD).
